Organism: Mus musculus
Source: miRTarBase
Content: experimentally tested microRNA to target interactions; genes are those of the organism named

Weak evidence from HITS-CLIP, PMID 21258322 (2):
- Nfatc4 (nuclear factor of activated T cells, cytoplasmic, calcineurin dependent 4)
- Tnfrsf1b (tumor necrosis factor receptor superfamily, member 1b)

Weak evidence from HITS-CLIP, PMID 23142080 (12):
- Hecw1 (HECT, C2 and WW domain containing E3 ubiquitin protein ligase 1)
- Ago4 (argonaute RISC catalytic subunit 4)
- Dusp8 (dual specificity phosphatase 8)
- Nebl (nebulette)
- Sik3 (SIK family kinase 3)
- Slc38a8 (solute carrier family 38, member 8)
- Spn (sialophorin)
- Nr2c1 (nuclear receptor subfamily 2, group C, member 1)
- Slc25a41 (solute carrier family 25, member 41)
- Ccdc97 (coiled-coil domain containing 97)
- Tgfbr3 (transforming growth factor, beta receptor III)
- Gcsam (germinal center associated, signaling and motility)

Weak evidence from HITS-CLIP, PMID 25083871 (1):
Slc72a1

Weak evidence from HITS-CLIP, PMID 26203562 (1):
- Gpx5 (glutathione peroxidase 5)

microRNA: mmu-miR-3095-3p
